Regulon: LldR regulon
Organism: Burkholderia glumae BGR1
Source: RegPrecise 3
Regulator type: Transcription factor
Regulation mode: repressor
Size: 4 genes in 2 operons
Method: comparative genomics reconstruction; positions are relative to the first gene's start codon
Biological process: Lactate utilization
Effector: L-lactate
Regulator family: GntR/Others
Regulator locus tag: bglu_1g17910
Regulog: LldR - Burkholderia

Regulated operons:
- lldE-lldF-lldG. Site: AACTGGTCGTACCAGTT at -178 (score 5.1). Genes: lldE (bglu_1g17920): L-lactate dehydrogenase, Fe-S oxidoreductase subunit LldE; lldF (bglu_1g17930): L-lactate dehydrogenase, Iron-sulfur cluster-binding subunit LldF; lldG (bglu_1g17940): L-lactate dehydrogenase, subunit LldG.
- lldR. Site: AACTGGTACGACCAGTT at -58 (score 5). Genes: lldR (bglu_1g17910): Lactate-responsive regulator LldR, GntR family.
